Staphylococcus aureus N315 (BioModels MODEL2007150001): Inositol phosphate metabolism
Organism: Staphylococcus aureus
7 reactions and 4 genes.
The model assigns no subsystems; reactions are grouped by the KEGG pathway of their KEGG reaction, so a group may be only a fragment of its pathway.

- ATP + 1-Phosphatidyl-1D-myo-inositol 4-phosphate ⇌ ADP + 1-Phosphatidyl-D-myo-inositol 4,5-bisphosphate in the cytosol. ATP:1-phosphatidyl-1D-myo-inositol-4-phosphate 5-phosphotransferase (EC 2.7.1.68), no gene assigned. KEGG R03469.
- myo-Inositol 4-phosphate + H2O ⇌ myo-Inositol + Orthophosphate in the cytosol. myo-Inositol 4-phosphate phosphahydrolase (EC 3.1.3.25), encoded by SA0958. KEGG R01186.
- Inositol 1-phosphate + H2O ⇌ myo-Inositol + Orthophosphate in the cytosol. myo-Inositol 1-phosphate phosphahydrolase (EC 3.1.3.25), encoded by SA0958. KEGG R01185.
- 1D-myo-Inositol 3-phosphate + H2O ⇌ myo-Inositol + Orthophosphate in the cytosol. 1D-myo-Inositol 3-phosphate phosphahydrolase (EC 3.1.3.25), encoded by SA0958. KEGG R01187.
- 2-Deoxy-5-keto-D-gluconic acid 6-phosphate ⇌ 3-Oxopropanoate + Glycerone phosphate in the cytosol. 5-Dehydro-2-deoxy-D-glyconate-6-phosphate (EC 4.1.2.29), no gene assigned. KEGG R05378.
- D-Glyceraldehyde 3-phosphate ⇌ Glycerone phosphate in the cytosol. D-Glyceraldehyde-3-phosphate ketol-isomerase (EC 5.3.1.1), encoded by SA0729. KEGG R01015.
- 1-Phosphatidyl-D-myo-inositol + H2O ⇌ Inositol 1-phosphate + 1,2-Diacyl-sn-glycerol in the cytosol. 1-Phosphatidyl-D-myo-inositol inositolphosphohydrolase (EC 3.1.4.3, 3.1.4.11, 4.6.1.13), encoded by SA1811 or SA0091. KEGG R03332.

Genes: SA0958, SA1811, SA0091, SA0729